(R)-Benzoin
KEGG compound C20228

Properties:
Formula: C14H12O2
Exact mass: 212.0837
Mol weight: 212.24

Reactions:
(R)-Benzoin + NADP+ <=> Benzil + NADPH + H+ (R09933, EC 1.1.1.321)

Cross-references:
PubChem: 163311971
